Organism: Saccharomyces cerevisiae S288C
EC: 2.7.8.1

## Reactions
1-O-Hexadecyl-2-palmitoyl-sn-glycerol + CDP-Ethanolamine => Cytidine monophosphate + 1-hexadecyl-2-palmitoyl-glycero-3-phosphoethanolamine
DG(16:0/16:0/0:0) + CDP-Ethanolamine => Cytidine monophosphate + hydron + PE(16:0/16:0)

## Pathways
Ether lipid metabolism (PW002492); Glycerophospholipid metabolism (PW002493); Ether lipid metabolism (ec00565); Glycerophospholipid metabolism (ec00564)

## Metabolites
CDP-Ethanolamine; Cytidine monophosphate; hydron; DG(16:0/16:0/0:0); PE(16:0/16:0); 1-O-Hexadecyl-2-palmitoyl-sn-glycerol; 1-hexadecyl-2-palmitoyl-glycero-3-phosphoethanolamine

## Gene Ontology
Function: metal ion binding; integral component of membrane; endoplasmic reticulum membrane; ethanolaminephosphotransferase activity; phosphatidylethanolamine biosynthetic process; positive regulation of protein targeting to mitochondrion

Protein: Ethanolaminephosphotransferase 1 (SELENOI, UniProt Q9C0D9); also called hEPT1, Selenoprotein I, SelI